MNXR185594: 3-ketosteroid 9alpha-monooxygenase

Reaction: 9alpha-hydroxy-3-oxochol-4-en-22-oyl-CoA + 2 Oxidized-ferredoxins + H2O = 2 H(+) + 2 Reduced-ferredoxins + 3-oxochol-4-en-22-oyl-CoA + O2
Mass and charge balanced.
Compounds:
- 9alpha-hydroxy-3-oxochol-4-en-22-oyl-CoA (MNXM15119; chebi:85548), C43H62N7O19P3S, charge -4, SMILES C[C@H](C(=O)SCCNC(=O)CCNC(=O)[C@H](O)C(C)(C)COP(=O)([O-])OP(=O)([O-])OC[C@H]1O[C@@H](N2C=NC3=C2N=CN=C3N)[C@H](O)[C@@H]1OP(=O)([O-])[O-])[C@H]1CC[C@H]2[C@@H]3CCC4=CC(=O)CC[C@]4(C)[C@@]3(O)CC[C@]12C
- Oxidized-ferredoxins (MNXM588581; seedM:cpd27757), Fe2S2*8, charge 6, SMILES [*][*][Fe+3]1([*][*])S[Fe+3]([*][*])([*][*])S1
- H2O (WATER; mnx:WATER), H2O, charge 0, SMILES [H]O[H]
- H(+) (MNXM1; mnx:PROTON), H, charge 1, SMILES [H+]
- Reduced-ferredoxins (MNXM681091; seedM:cpd28082), Fe2S2*8, charge 5, SMILES [*][*][Fe+2]1([*][*])S[Fe+3]([*][*])([*][*])S1
- 3-oxochol-4-en-22-oyl-CoA (MNXM6835; chebi:83792), C43H62N7O18P3S, charge -4, SMILES C[C@H](C(=O)SCCNC(=O)CCNC(=O)[C@H](O)C(C)(C)COP(=O)([O-])OP(=O)([O-])OC[C@H]1O[C@@H](N2C=NC3=C2N=CN=C3N)[C@H](O)[C@@H]1OP(=O)([O-])[O-])[C@H]1CC[C@H]2[C@@H]3CCC4=CC(=O)CC[C@]4(C)[C@H]3CC[C@]12C
- O2 (MNXM735438; chebi:15379), O2, charge 0, SMILES O=O
EC numbers: 1.14.15.30 (3-ketosteroid 9alpha-monooxygenase)

The same reaction in each source database:
- ModelSEED rxn44200: O2 + 2 H+ + 3-one-23,24-bisnorchol-4-en-22-yl-CoA + 2 Reduced-ferredoxins = H2O + 9alpha-hydroxy-3-oxo-23,24-bisnorchol-4-en-22-CoA + 2 Oxidized-ferredoxins
